Caption: The B. mori sex is determined by the piRNA pathway. (A) Models of ping-pong amplification cycles of piRNAs in B. mori embryos. The left panel shows a ping-pong loop involving Fem and Masc piRNAs, which controls the sex determination pathway. The right panel shows a canonical ping-pong cycle, resulting in transposon silencing. (B) Zygotic amplification of repeat RNA- and protein-coding mRNA-derived piRNAs by maternally transmitted antisense piRNAs. Density plots of Fem-, Masc-, and Pao-derived piRNAs are shown at 0, 6, 12, and 24 hours post-oviposition (hpo), respectively. Pao was used as a representative transposable element. (C) Two different roles of the piRNA pathway in B. mori embryogenesis. In B. mori embryos, the piRNA system plays critical roles not only in immune defense against active transposable elements but also in the sex determination pathway. Full-length sense transposons, which are piRNA precursors, are transcribed frequently from the W chromosome. They are silenced by Siwi, which is complexed with anti-sense piRNAs derived from truncated transposable elements located on each chromosome. In the sex determination pathway, Fem RNAs are transcribed from the sex-determination regions and are cleaved by the maternally transmitted Masc piRNA-BmAgo3 complex. The Fem piRNA-Siwi complex cleaves Masc mRNA, resulting in the accumulation of Masc piRNA and feminization.
Paper: Guardian small RNAs and sex determination. Susumu Katsuma, et al. RNA Biol. 2014 Oct;11(10):1238-1242. PMC4615651, F1
Pathway figure: Guardian small RNAs and sex determination
